Pathway figure: Genetic and Biochemical Investigation of Seed Fatty Acid Accumulation in Arabidopsis
Paper: Genetic and Biochemical Investigation of Seed Fatty Acid Accumulation in Arabidopsis. Chinedu Charles Nwafor, et al. Front Plant Sci. 2022;13:942054. PMC9328158, F7

Caption: Proposed model of reductant supply for FA biosynthesis seed. This model shows that green developing seeds have two pathways for generating NADPH for FA synthesis during seed development. i.e., (A) Photosynthesis (B) Oxidative pentose phosphate pathway (OPPP). Six to eleven days after flowering were chosen because seeds de-greening starts at 11 DAF.
